MNXR172482: reaction in the MetaNetX namespace

Reaction: 2,6-Dimethyl-1,4-benzenediol + NADP(+) = 2,6-Dimethyl-1,4-benzoquinone + H(+) + NADPH
Mass and charge balanced.
Compounds:
- 2,6-Dimethyl-1,4-benzenediol (MNXM116496; chebi:179263), C8H10O2, charge 0, SMILES CC1=CC(O)=CC(C)=C1O
- NADP(+) (MNXM5; chebi:58349), C21H25N7O17P3, charge -3, SMILES NC(=O)C1=CC=C[N+]([C@@H]2O[C@H](COP(=O)([O-])OP(=O)([O-])OC[C@H]3O[C@@H](N4C=NC5=C4N=CN=C5N)[C@H](OP(=O)([O-])[O-])[C@@H]3O)[C@@H](O)[C@H]2O)=C1
- 2,6-Dimethyl-1,4-benzoquinone (MNXM165651; sabiorkM:25654), C8H8O2, charge 0, SMILES CC1=CC(=O)C=C(C)C1=O
- H(+) (MNXM1; mnx:PROTON), H, charge 1, SMILES [H+]
- NADPH (MNXM738702; chebi:57783), C21H26N7O17P3, charge -4, SMILES NC(=O)C1=CN([C@@H]2O[C@H](COP(=O)([O-])OP(=O)([O-])OC[C@H]3O[C@@H](N4C=NC5=C4N=CN=C5N)[C@H](OP(=O)([O-])[O-])[C@@H]3O)[C@@H](O)[C@H]2O)C=CC1
EC numbers: 1.6.5.2 (NAD(P)H dehydrogenase (quinone)); 1.8.1.15 (mycothione reductase)

The same reaction in each source database:
- SABIO-RK 14646: H+ + NADPH + 2,6-Dimethyl-1,4-benzoquinone = NADP+ + 2,6-Dimethylhydroquinone
